Organism: Homo sapiens

Ligands in cell-cell communication lists:
- GMFB (Glia maturation factor beta): listed by NicheNet v1, Qiao 2014; predicted
- Calcium: listed by MEBOCOST; metabolite receptor
- DSG2 (Desmoglein-2): listed by NicheNet v1; predicted
- HMGB2 (High mobility group protein B2): listed by NicheNet v1; predicted
- INSL6 (Insulin-like peptide INSL6): listed by Qiao 2014
- ROBO2 (Roundabout homolog 2): listed by NicheNet v1; predicted
- myo-Inositol 1,4,5-trisphosphate: listed by MEBOCOST; metabolite receptor

Receptor: ITPR3
Protein name: Inositol 1,4,5-trisphosphate-gated calcium channel ITPR3